UHRF1 (ubiquitin like with PHD and ring finger domains 1)
Homo sapiens, TRRUST v2

Content: regulatory links found by sentence-based text mining and checked by hand

Activated targets (1):
- RB1 (RB transcriptional corepressor 1): PMID 16007129

Repressed targets (2):
- ABCB1 (ATP binding cassette subfamily B member 1): PMID 20037778
- PPARG (peroxisome proliferator activated receptor gamma): PMID 22286757

Targets, direction not stated (2):
- VEGFA (vascular endothelial growth factor A): PMID 17934516
- TOP2A (DNA topoisomerase II alpha): PMID 10646863
